Candidate Homo sapiens genes, from OCR of the figure and alias matching: RUNX2, MST1, LATS1, LATS2
Candidate Mus musculus genes, from OCR of the figure and alias matching: Runx2, alp, Mst1, Lats1, Lats2, Lat

Caption: The Hippo signaling pathway schematic diagram.
Paper: Glucocorticoids induce osteonecrosis of the femoral head through the Hippo signaling pathway. Yugang Li, et al. Open Life Sci. 2021;16(1):1130-1140. PMC8549681, F1
Pathway figure: Glucocorticoids induce osteonecrosis of the femoral head through the Hippo signaling pathway
